A KEGG ortholog group

## Functional classification
- KEGG Orthology (KO) > Not Included in Pathway or Brite > Unclassified: metabolism > Enzymes with EC numbers
- Enzymes > 3. Hydrolases > 3.5  Acting on carbon-nitrogen bonds, other than peptide bonds > 3.5.5  In nitriles > 3.5.5.8  thiocyanate hydrolase

This ortholog is thiocyanate hydrolase subunit gamma.
KEGG ortholog K20762
Symbol: scnC
EC: 3.5.5.8

## Cross-references
- GO: 0018760

## References
- Katayama Y et al. Cloning of genes coding for the three subunits of thiocyanate hydrolase of Thiobacillus thioparus THI 115 and their evolutionary relationships to nitrile hydratase. J Bacteriol 180:2583-9 (1998) PMID:9573140
